Pathological mechanisms of the inflammation-immune axis within the muscle microenvironment
Bone and muscle crosstalk in steroid-induced osteonecrosis of the femoral head: a four-axis pathophysiological framework. Yan Yan, et al. Front Immunol. 2026 Apr 01;17(NA). PMC13078987, F6

The pathological mechanisms of the inflammation-immune axis within the muscle microenvironment. GCs induce a state of chronic low-grade inflammation, distinctly marked by M1/M2 macrophage imbalance and elevated circulating cytokines (such as TNF-α and IL-6). This chronic inflammatory state continuously activates the NF-κB and FoxO signaling pathways, which in turn strongly upregulate muscle-specific E3 ubiquitin ligases (MuRF1 and MAFbx/Atrogin-1). The robust activation of these ligases executes rapid proteolysis, leading to substantial muscle protein loss, decreased cross-sectional area, and definitive muscle degeneration. Solid arrows indicate direct molecular activation or pathological progression. Upward and downward arrows (↑/↓) denote upregulation or downregulation
